# NAC101 regulon

Organism: Arabidopsis thaliana
Source: AGRIS AtRegNet

Activated targets (10):
- MYB83 (AT3G08500), myb domain protein 83: direct, McCarthy et al. 2009, PMID 19808805
- XCP1 (AT4G35350), xylem cysteine peptidase 1: direct, Ohashi-Ito et al. 2010, PMID 20952636
- XCP2 (AT1G20850), xylem cysteine peptidase 2: direct, Ohashi-Ito et al. 2010, PMID 20952636
- SBTI1.1 (AT1G01900), subtilase family protein: direct, Ohashi-Ito et al. 2010, PMID 20952636
- MC9 (AT5G04200), metacaspase 9: direct, Ohashi-Ito et al. 2010, PMID 20952636
- KNAT7 (AT1G62990), homeobox knotted-like protein: direct, Zhong et al. 2008, PMID 18952777
- AtMYB103 (AT1G63910), myb domain protein 103: direct, Zhong et al. 2008, PMID 18952777
- MYB46 (AT5G12870), myb domain protein 46: direct, Zhong et al. 2008, PMID 18952777
- NAC010 (AT1G28470), NAC domain containing protein 10: direct, Zhong et al. 2008, PMID 18952777
- VND7 (AT1G71930), vascular related NAC-domain protein 7: direct, PMID 25265867

Regulator gene: AT5G62380, NAC-domain protein 101
